Phosphonate and phosphinate metabolism

ModelSEED model template for fungi. Each reaction is followed by the functional roles that bring it into a model.

H2O + Fosfonet <=> Phosphate + Acetate + H+ (rxn00228; conditional)
  requires: phosphonoacetate hydrolase (EC 3.11.1.2)
Phosphoenolpyruvate + H+ <=> 3-Phosphonopyruvate (rxn00462; conditional)
CTP + 2-Trimethylaminoethylphosphonate <=> PPi + CMP-2-trimethylaminoethylphosphonate (rxn01885; conditional)
CTP + Ciliatine <=> PPi + CMPciliatine (rxn02961; conditional)
L-Glutamate + 3-Phosphonopyruvate <=> 2-Oxoglutarate + Phosphonoalanine (rxn02844; conditional)
H+ + 3-Phosphonopyruvate <=> CO2 + Phosphonoacetaldehyde (rxn02845; conditional)
H2O + Phosphonoacetaldehyde => Phosphate + H+ + Acetaldehyde (rxn00537; conditional)
  requires: Phosphonoacetaldehyde hydrolase (EC 3.11.1.1)
H2O2 + Ciliatine <=> Phosphate + H+ + Aminoethanol (rxn02962; conditional)
H2O + 3-Phosphonopyruvate <=> Phosphate + Pyruvate + H+ (rxn11734; conditional)
Pyruvate + Ciliatine <=> L-Alanine + Phosphonoacetaldehyde (rxn02900; conditional)
  requires: 2-aminoethylphosphonate:pyruvate aminotransferase (EC 2.6.1.37)
H2O + 3 ATP + 2 L-Alanine + N-Adpt <=> 3 PPi + 3 AMP + 3 H+ + N-Acetyldemethylphosphinothricin tripeptide (rxn13979; gapfilling)
Acetyl-CoA + Demethylphosphinothricin <=> CoA + H+ + N-Adpt (rxn14043; gapfilling)